MNXR170769: (2S)-3-(1H-indol-3-yl)-2-isocyanopropanoate,2-oxoglutarate:oxygen oxidoreductase (decarboxylating, 3-[(Z)-2-isocyanoethenyl]-1H-indole-forming)

Reaction: 2-oxoglutarate (MNXM1368744) + H(+) (MNXM1) + O2 (MNXM735438) + (2S)-3-(1H-indol-3-yl)-2-isocyanopropanoate (MNXM746244) = 2 CO2 (MNXM13) + succinate (MNXM25) + 3-[(Z)-2-isocyanoethenyl]-1H-indole (MNXM746176) + H2O (WATER)
Mass and charge balanced.
Compounds:
- 2-oxoglutarate (MNXM1368744; chebi:16810), C5H4O5, charge -2, SMILES O=C([O-])CCC(=O)C(=O)[O-]
- H(+) (MNXM1; mnx:PROTON), H, charge 1, SMILES [H+]
- O2 (MNXM735438; chebi:15379), O2, charge 0, SMILES O=O
- (2S)-3-(1H-indol-3-yl)-2-isocyanopropanoate (MNXM746244; chebi:140652), C12H9N2O2, charge -1, SMILES [C-]#[N+][C@@H](CC1=CNC2=C1C=CC=C2)C(=O)[O-]
- CO2 (MNXM13; chebi:16526), CO2, charge 0, SMILES O=C=O
- succinate (MNXM25; chebi:30031), C4H4O4, charge -2, SMILES O=C([O-])CCC(=O)[O-]
- 3-[(Z)-2-isocyanoethenyl]-1H-indole (MNXM746176; chebi:140434), C11H8N2, charge 0, SMILES [C-]#[N+]/C=C\C1=CNC2=CC=CC=C12
- H2O (WATER; mnx:WATER), H2O, charge 0, SMILES [H]O[H]
EC numbers: 1.14.20.11 (3-[(Z)-2-isocyanoethenyl]-1H-indole synthase)

The same reaction in each source database:
- KEGG R12082 ((2S)-3-(1H-indol-3-yl)-2-isocyanopropanoate,2-oxoglutarate:oxygen oxidoreductase (decarboxylating, 3-[(Z)-2-isocyanoethenyl]-1H-indole-forming)): (2S)-3-(1H-Indol-3-yl)-2-isocyanopropanoate + 2-Oxoglutarate + Oxygen <=> 3-[(Z)-2-Isocyanoethenyl]-1H-indole + Succinate + 2 CO2 + H2O
- MetaCyc RXN-19268: (2S)-3-(1H-indol-3-yl)-2-isocyanopropanoate + 2-oxoglutarate + dioxygen + H+ => 3-[(Z)-2-isocyanoethenyl]-1H-indole + succinate + 2 CO2 + H2O
- Rhea 56700: (2S)-3-(1H-indol-3-yl)-2-isocyanopropanoate + 2-oxoglutarate + O2 + H(+) = 3-[(Z)-2-isocyanoethenyl]-1H-indole + succinate + 2 CO2 + H2O
